MNXR156706: Exchange of AsnMetPro

Reaction: Asparaginyl-Methionyl-Proline [side 1] = Asparaginyl-Methionyl-Proline [side 2]
Mass and charge balanced. Transport between compartments.
Compounds:
- Asparaginyl-Methionyl-Proline (MNXM744640; biggM:asnmetpro), C14H24N4O5S, charge 0, SMILES CSCC[C@H](NC(=O)[C@H](N)CC(N)=O)C(=O)N1CCCC1C(=O)O

The same reaction in each source database:
- BiGG EX_asnmetpro_e (Exchange of AsnMetPro): Asparaginyl-Methionyl-Proline [model boundary] = Asparaginyl-Methionyl-Proline [extracellular]
